Exploring resveratrol’s inhibitory potential on lung cancer stem cells: a scoping review of mechanistic pathways across cancer models
Exploring resveratrol’s inhibitory potential on lung cancer stem cells: a scoping review of mechanistic pathways across cancer models. Alisa Raihana Saiful Hakim, et al. Med Oncol. 2025 Jul 10;42(8). PMC12245983, F7

Interconnectedness of signalling pathways

Candidate Homo sapiens genes, from OCR of the figure and alias matching: MTOR, GLI1, TH, CTNNB1, HES1
